Candidate Homo sapiens genes, from OCR of the figure and alias matching: RET, SAMD9L, MAX, SHD, SEC31A, SEC23A, BAGE, BAX

Caption: Interactive viewer. (a) A screenshot of the interactive viewer. All the unfolded protein response (UPR) components are hotlinked so the users can obtain their information by clicking on each component. (b) A use case illustrating the retrieval of IRE1 information. When users click on IRE1a or IRE1b, it will open the relevant gene information pages. Users can select one of the six species by clicking on the species name logo. It will bring weblinks for major databases.
Paper: The plant endoplasmic reticulum UPRome: A repository and pathway browser for genes involved in signaling networks linked to the endoplasmic reticulum. Venura Herath, et al. Plant Direct. 2022 Jul;6(7):e431. PMC9300056, F3
Pathway figure: Plant endoplasmic reticulum UPRome: A repository and pathway browser for genes involved in signaling networks linked to the endoplasmic reticulum
